L-lysine biosynthesis via DAP pathway in Syntrophus aciditrophicus (strain SB)

Class: Amino-acid biosynthesis

Sub-pathway: (S)-tetrahydrodipicolinate from L-aspartate
Step 3 of 4: 4-hydroxy-tetrahydrodipicolinate synthase, gene dapA (SYNAS_14330), UniProt Q2LTA1, EC 4.3.3.7
  L-aspartate 4-semialdehyde + pyruvate = (2S,4S)-4-hydroxy-2,3,4,5-tetrahydrodipicolinate + H2O + H(+) [RHEA:34171]
  Location: Cytoplasm
  Function: Catalyzes the condensation of (S)-aspartate-beta-semialdehyde [(S)-ASA] and pyruvate to 4-hydroxy-tetrahydrodipicolinate (HTPA).
  Evidence for the pathway: by sequence model
Step 4 of 4: 4-hydroxy-tetrahydrodipicolinate reductase, gene dapB (SYNAS_14340), UniProt Q2LTA0, EC 1.17.1.8
  (S)-2,3,4,5-tetrahydrodipicolinate + NAD(+) + H2O = (2S,4S)-4-hydroxy-2,3,4,5-tetrahydrodipicolinate + NADH + H(+) [RHEA:35323]
  (S)-2,3,4,5-tetrahydrodipicolinate + NADP(+) + H2O = (2S,4S)-4-hydroxy-2,3,4,5-tetrahydrodipicolinate + NADPH + H(+) [RHEA:35331]
  Location: Cytoplasm
  Evidence for the pathway: by sequence model
